Reaction: ATP + L-Asparagine + tRNA(Asn) <-> Diphosphate + AMP + L-Asparaginyl-tRNA(Asn) (SABIO-RK)